EC 1.8.1.9: thioredoxin-disulfide reductase (BRENDA) (part 18 of 22)

Subunits (continued):
- homodimer (2 * 53117, isoform TrxR1, calculated from amino acid sequence); Homo sapiens [Rackham 2011]
- homodimer (2 * 54386, highly active enzyme form, calculated from amino acid sequence); Rattus norvegicus [Rengby 2009]
- homodimer (2 * 54769, isoform TrxR2, calculated from amino acid sequence); Homo sapiens [Rackham 2011]
- homodimer (2 * 55000); Homo sapiens, Plasmodium falciparum [Andricopulo 2006, Yuan 2010]
- homodimer (2 * 55000, SDS-PAGE); Homo sapiens [Du 2009]
- homodimer (2 * 56000); Rattus norvegicus [Holmgren 2010]
- homodimer (2 * 58000, SDS-PAGE); Homo sapiens, Rattus norvegicus [Carvalho 2011]
- homodimer (2 * 64000, SDS-PAGE); Entamoeba histolytica [Arias 2012]
- homodimer (NTRC can be considered as a TRX that bears its own NTR, the catalytically active form of NTRC is a homodimer arranged in a head-to-tail conformation); Arabidopsis thaliana [Cejudo 2021]
- homodimer (x-ray crystallography); Hordeum vulgare, Saccharomyces cerevisiae, Saccharolobus solfataricus [Kirkensgaard 2009, Zhang 2009, Ruggiero 2009]
- homotetramer (4 * 54662, calculated from sequence of cDNA); Hordeum vulgare [Wulff 2011]
- homotetramer (4 * 63000, SDS-PAGE); Hordeum vulgare [Wulff 2011]
- monomer; Thermosynechococcus vestitus [Sueoka 2009]
- monomer (1 * 26000, SDS-PAGE); Pyrococcus furiosus [Kashima 2003]
- polymer (in non-reducing SDS-PAGE, NTRC appears as a single band of 150000 Da corresponding to a polymer probably comprising three subunits linked by disulphide bridges); Medicago truncatula [Alkhalfioui 2006]
- trimer (3 * 52000, native MtNTRC seems to be a polymer probably comprising three subunits linked by disulphide bridges, SDS-PAGE); Medicago truncatula [Alkhalfioui 2006]

Molecular weight:
- 100000 Da (gel filtration); Bos taurus, Babesia bovis [Watabe 1999, Regner 2014]
- 105000 Da (gel filtration); Homo sapiens [Lik-Shing Tsang 1981]
- 110000 Da (gel filtration); Bos taurus, Homo sapiens [Holmgren 1980, Tamura 1996, Du 2009]
- 112000 Da; Rattus norvegicus [Holmgren 2010]
- 115000 Da (SDS-PAGE); Rattus norvegicus [Lu 2006]
- 116000 Da (gel filtration); Rattus norvegicus [Luthman 1982]
- 120000 Da; Homo sapiens, Bos taurus [Nordberg 1998]
- 130000-160000 Da (sucrose density gradient centrifugation and gel filtration); Homo sapiens [Oblong 1993]
- 134000 Da (gel filtration); Haemonchus contortus [Lu 2013]
- 136000 Da (gel filtration); Taenia crassiceps [Rendon 2004]
- 148000 Da (Superdex 200 gel filtration); Medicago truncatula [Alkhalfioui 2006]
- 148000 Da (gel filtration); Medicago truncatula [Alkhalfioui 2006]
- 150000 Da (highly active enzyme form, gel filtration); Rattus norvegicus [Rengby 2009]
- 150000 Da (non-reducing SDS-PAGE); Medicago truncatula [Alkhalfioui 2006]
- 153000 Da (low-molecular-mass form of NTRC observed in the presence of NADPH or dithiothreitol, gel filtration); Arabidopsis thaliana [Perez-Ruiz 2009b]
- 180000 Da (tetrameric catalytically inactive form of NTRC, gel filtration); Arabidopsis thaliana [Perez-Ruiz 2009b]
- 185000 Da (gel filtration); Euglena gracilis [Munavalli 1975]
- 200000 Da (gel filtration); Hordeum vulgare [Wulff 2011]
- 22000 Da (x * 22000, SDS-PAGE); Plasmodium berghei [Kapoor 2011]
- 250000 Da (low-activity enzyme form, gel filtration); Rattus norvegicus [Rengby 2009]
- 27000 Da (gel filtration); Pyrococcus furiosus [Kashima 2003]
- 31000 Da (2 * 31000, SDS-PAGE); Thermotoga maritima [Yang 2010b]
- 32000 Da (2 * 32000, SDS-PAGE); Escherichia coli [Russel 1985]
- 33000 Da (2 * 33000, SDS-PAGE); Spinacia oleracea [Florencio 1988]
- 33000 Da (SDS-PAGE); Acidithiobacillus ferrooxidans [Wang 2009]
- 33500 Da (2 * 33500, SDS-PAGE); Allochromatium vinosum [Johnson 1984]
- 33700 Da (x * 33700, calculated from sequence); Entamoeba histolytica [Arias 2007]
- 34000 Da (2 * 34000, SDS-PAGE); Daucus carota, Cereibacter sphaeroides [Johnson 1987, Clement-Metral 1986]
- 35000 Da (2 * 35000, SDS-PAGE); Saccharolobus solfataricus [Ruocco 2004]
- 35000 Da (2 * 35000, X-ray crystallography); Saccharomyces cerevisiae [Oliveira 2010]
- 35000 Da (x * 35000, SDS-PAGE); Triticum aestivum [Serrato 2002]
- 35300 Da (2 * 35300); Escherichia coli [Lennon 1996]
- 36000 Da (x * 36000, SDS-PAGE); Entamoeba histolytica [Arias 2007]
- 36500 Da (x * 36500, calculated from amino acid sequence); Solanum lycopersicum [Dai 2011]
- 38000 Da (2 * 38000, SDS-PAGE); Saccharomyces cerevisiae [Speranza 1973]
- 52000 Da (2 * 52000, calculated from amino acid sequence); Arabidopsis thaliana [Perez-Ruiz 2009b]
- 52000 Da (3 * 52000, native MtNTRC seems to be a polymer probably comprising three subunits linked by disulphide bridges, SDS-PAGE); Medicago truncatula [Alkhalfioui 2006]
- 52000 Da (reducing SDS-PAGE, with His-tag); Medicago truncatula [Alkhalfioui 2006]
- 52200 Da (subunit, calculated from amino acid sequence); Arabidopsis thaliana [Perez-Ruiz 2009b]
- 52320 Da (isoform SEP1, calculated from amino acid sequence); Emiliania huxleyi [Araie 2008]
- 53117 Da (2 * 53117, isoform TrxR1, calculated from amino acid sequence); Homo sapiens [Rackham 2011]
- 53200 Da (cytosolic TrxR1 isoform, deduced from amino acid sequence); Drosophila melanogaster [Missirlis 2002]
- 54000 Da (about 54000 Da, SDS-PAGE); Rattus norvegicus [Rigobello 2010]
- 54240 Da (calculated from amino acid sequence); Apis cerana cerana [Yang 2010a]
- 54386 Da (2 * 54386, highly active enzyme form, calculated from amino acid sequence); Rattus norvegicus [Rengby 2009]
- 54410 Da (x * 54410, calculated from amino acid sequence); Chironomus riparius [Nair 2012]
- 54662 Da (4 * 54662, calculated from sequence of cDNA); Hordeum vulgare [Wulff 2011]
- 54769 Da (2 * 54769, isoform TrxR2, calculated from amino acid sequence); Homo sapiens [Rackham 2011]
- 54800 Da (2 * 54800, HeLa cell enzyme, MALDI); Homo sapiens [Gorlatov 1999]
- 55000 Da (12% reducing SDS-PAGE); Drosophila melanogaster, Mus musculus [Lacey 2008]
- 55000 Da (2 * 55000); Homo sapiens, Plasmodium falciparum, Mus musculus [Andricopulo 2006, Biterova 2005, Yuan 2010]
- 55000 Da (2 * 55000, SDS-PAGE); Homo sapiens [Du 2009]
- 55000 Da (SDS-PAGE); Caenorhabditis elegans, Homo sapiens, Rattus norvegicus [Lacey 2006, Eriksson 2009]
- 55000 Da (isoform TR1, SDS-PAGE); Rattus norvegicus [Turanov 2010a]
- 56000 Da (2 * 56000); Rattus norvegicus [Holmgren 2010]
- 56000 Da (2 * 56000, SDS-PAGE); Bos taurus [Watabe 1999]
- 57000 Da (2 * 57000, SDS-PAGE); Homo sapiens, Rattus norvegicus [Liu 1997, Tamura 1996, Lu 2006]
- 58000 Da (2 * 58000, SDS-PAGE); Rattus norvegicus, Homo sapiens [Luthman 1982, Lik-Shing Tsang 1981, Carvalho 2011]
- 58000 Da (SDS-PAGE); Mus musculus [Gray 2007]
- 58000 Da (x * 58000, melanoma metastases, SDS-PAGE); Homo sapiens [Schallreuter 1988]
- 59000 Da (isoform SEP1, SDS-PAGE); Emiliania huxleyi [Araie 2008]
- 60000 Da (2 * 60000, SDS-PAGE); Homo sapiens [Oblong 1993]
- 60000 Da (SDS-PAGE); Arabidopsis thaliana [Lepistoe 2009]
- 60000 Da (gel filtration); Allochromatium vinosum [Johnson 1984]
- 62000 Da (gel filtration); Daucus carota [Johnson 1987]
- 63000 Da (4 * 63000, SDS-PAGE); Hordeum vulgare [Wulff 2011]
- 63100 Da (PAGE); Deinococcus radiophilus [Seo 2010]
- 63700 Da (mitochondrial TrxR1 isoform, deduced from amino acid sequence); Drosophila melanogaster [Missirlis 2002]
- 64000 Da (2 * 64000, SDS-PAGE); Entamoeba histolytica [Arias 2012]
- 65000 Da (SDS-PAGE); Homo sapiens, Rattus norvegicus [Prast-Nielsen 2010]
- 65000 Da (gel filtration); Triticum aestivum [Suske 1979]
- 65800 Da (gel filtration); Escherichia coli [Russel 1985]
- 66000 Da (2 * 66000, SDS-PAGE); Taenia crassiceps [Rendon 2004]
- 66000 Da (sedimentation equilibrium analysis); Escherichia coli [Williams 1976]
- 67000 Da (2 * 67000, isoform TR1, SDS-PAGE); Rattus norvegicus, Mus musculus [Sun 2001]
- 67000 Da (gel filtration); Thermotoga maritima [Yang 2010b]
- 68000 Da (gel filtration); Spinacia oleracea [Florencio 1988]
- 68000 Da (native PAGE); Cereibacter sphaeroides [Clement-Metral 1986]
- 68000 Da (sedimentation equilibrium, ultracentrifugation); Escherichia coli [Moore 1964]
- 70000 Da (gel filtration); Saccharolobus solfataricus, Leptospira interrogans serovar Copenhageni, Leptospira biflexa serovar Patoc, Pyrococcus horikoshii [Ruocco 2004, Sasoni 2016, Kashima 2003]
- 72200 Da (gel filtration); Deinococcus radiophilus [Seo 2010]
- 73000-75000 Da (amino acid analysis based on 2 mol FAD per molecule of enzyme); Escherichia coli [Williams 1976]
- 75000 Da (gel filtration); Saccharomyces cerevisiae, Aeropyrum pernix [Speranza 1973, Jeon 2002]
- 78000 Da (dimeric catalytically active form of NTRC, gel filtration); Arabidopsis thaliana [Perez-Ruiz 2009b]
- 78000 Da (gel filtration); Entamoeba histolytica [Arias 2012]
- 88000 Da (gel fitlration); Meleagris gallopavo [Temel 2017]
- 90000 Da (SDS-PAGE); Schistosoma mansoni [Angelucci 2008, Angelucci 2010]

pH optimum:
- 6.1; Mus musculus [Snider 2010]
- 6.5 (the truncated enzyme shows a pH optimum for the reduction of 5,5'-dithiobis(2-nitrobenzoic acid) at pH 6.5); Mus musculus [Lacey 2008]
- 6.5 (with NADPH as cosubstrate); Thermotoga maritima [Yang 2010b]
- 6.8 (assay at); Saccharomyces cerevisiae [Speranza 1973]
- 7; Escherichia coli, Synechocystis sp., Leptospira interrogans serovar Copenhageni, Leptospira biflexa serovar Patoc [Wang 1998, Walters 2005, Sasoni 2016]
- 7 (assay at); Bos taurus, Escherichia coli, Homo sapiens [Holmgren 1980, Moore 1964, Tamura 1996, Arner 1995]
- 7 (wild-type enzyme); Rattus norvegicus, Mus musculus [Zhong 2000, Eckenroth 2007b]
- 7 (wild-type fusion protein); Mycobacterium leprae [Wang 1998]
- 7.1 (TrxR-1(cyto)); Drosophila melanogaster [Missirlis 2002]
- 7.1 (TrxR-1(mito)); Drosophila melanogaster [Missirlis 2002]
- 7.1 (cytosolic and mitochondrial TrxR1 isoform); Drosophila melanogaster [Missirlis 2002]
- 7.4; Plasmodium berghei [Kapoor 2011]
- 7.4 (assay at); Plasmodium falciparum [Gilberger 1997]
- 7.5; Bos taurus, Drosophila melanogaster [Xia 2003, Eckenroth 2007b]
- 7.5 (600 mM potassium phosphate buffer); Meleagris gallopavo [Temel 2017]
- 7.5 (the truncated enzyme shows a pH optimum for the reduction of 5,5'-dithiobis(2-nitrobenzoic acid) at pH 7.5); Drosophila melanogaster [Lacey 2008]
- 7.7 (about); Escherichia coli [Williams 1976]
- 8; Caenorhabditis elegans, Babesia bovis, Haemonchus contortus [Lacey 2006, Regner 2014, Lu 2013]
- 8 (assay at); Homo sapiens, Bos taurus [Nordberg 1998]
- 8 (mutant enzyme Sec489C); Mus musculus [Eckenroth 2007b]
- 8-8.5; Drosophila melanogaster [Lacey 2008]
- 9 (SeC498C mutant enzyme, broad optimum); Rattus norvegicus [Zhong 2000]
- 9 (around, mutant enzyme, broad optimum); Mycobacterium leprae [Wang 1998]
- 9.5 (with NADH as cosubstrate); Thermotoga maritima [Yang 2010b]

pH range:
- 4.2-10.5 (wild-type and mutant); Rattus norvegicus [Zhong 2000]
- 5.5-9 (wild-type fusion protein); Mycobacterium leprae [Wang 1998]
- 6-6.5 (around 60% activity at pH 6.0 and 6.5); Mus musculus [Snider 2010]
- 6.5-10 (mutant enzyme, 50% activity at pH 6.5); Mycobacterium leprae [Wang 1998]
- 6.5-8.5 (pH 6.5: about 50% of maximal activity, pH 8.5: about 60% of maximal activity); Bos taurus [Xia 2003]
- 6.5-9 (pH 6.5: about 40% of maximal activity, pH 9.0: about 50% of maximal activity, wild-type enzyme); Mus musculus [Eckenroth 2007b]
- 6.5-9.5 (pH 6.5: 45% of maximal activity, pH 9.5: about 50% of maximal activity, mutant enzyme Sec489C); Mus musculus [Eckenroth 2007b]

Temperature optimum:
- 20 °C (assay at); Homo sapiens, Plasmodium falciparum, Bos taurus [Arner 1995, Gilberger 1997, Nordberg 1998]
- 25 °C (assay at); Homo sapiens, Escherichia coli, Bos taurus, Triticum aestivum, Saccharomyces cerevisiae, Drosophila melanogaster, Pyrococcus furiosus, Pyrococcus horikoshii [Schallreuter 1988, O'Donnell 1985, Holmgren 1980, Suske 1979, Speranza 1973, Missirlis 2002, Kashima 2003]
- 30 °C; Babesia bovis [Regner 2014]
- 37 °C (assay at); Bos taurus [Watabe 1999]
- 40 °C; Haemonchus contortus [Lu 2013]
- 40 °C (reduction of insulin); Homo sapiens [Oblong 1993]
- 50 °C; Meleagris gallopavo [Temel 2017]
- 52 °C (reduction of DTNB); Homo sapiens [Oblong 1993]
- 90 °C (above); Aeropyrum pernix [Jeon 2002]

Temperature range:
- 70-95 °C (70°C: about 50% of maximal activity, 95°C: about 95% of maximal activity); Aeropyrum pernix [Jeon 2002]

pI:
- 4.5 (isoelectric focusing); Deinococcus radiophilus [Seo 2010]
- 5.2; Taenia crassiceps [Rendon 2004]
- 5.3 (calculated from amino acid sequence); Solanum lycopersicum [Dai 2011]
- 5.93 (TrxR-1(cyto)); Drosophila melanogaster [Missirlis 2002]
- 5.94 (calculated from sequence); Entamoeba histolytica [Arias 2007]
- 6.2 (calculated from amino acid sequence); Chironomus riparius [Nair 2012]
- 7.4 (calculated from amino acid sequence); Apis cerana cerana [Yang 2010a]
- 8.15 (TrxR-1(mito)); Drosophila melanogaster [Missirlis 2002]

pH stability:
- 3-9 (the purified enzyme is stable at pH 6.0-7.0 and relatively stable even at pH 8.0-9.0, but quite unstable below pH 5.0); Deinococcus radiophilus [Seo 2010]

Thermal stability:
- 100 °C (retains full activity for over 1 h at 100°C); Pyrococcus furiosus, Pyrococcus horikoshii [Kashima 2003]
- 110 °C (half-life: 4 min); Aeropyrum pernix [Jeon 2002]
- 37 °C (stable for 20 min); Haemonchus contortus [Lu 2013]
- 60 °C (1 h, no loss of activity); Homo sapiens [Oblong 1993]
- 60 °C (5 min, active); Arabidopsis thaliana [Jacquot 1994]
- 65 °C (7 min, active); Escherichia coli [Moore 1964]
- 65 °C (above, irreversible loss of activity, no displacement of tightly bound FAD); Homo sapiens [Oblong 1993]
- 70 °C (10 min, complete loss of activity); Triticum aestivum [Suske 1979]
- 70-90 °C (the enzyme is stable at temperatures ranging from 4°C to 70°C for 30 min. However, the enzyme activity is drastically reduced at 80°C and completely inactivated at 90°C); Deinococcus radiophilus [Seo 2010]
- 80-95 °C (enzyme activity increases along with the rise of temperature up to 95°C, and more than 60% of the activity remains after incubation for 28 h at 80°C and 50% remains after 9 h at 95°C); Thermotoga maritima [Yang 2010b]

References:
[Williams 1976] Williams, C.H. Flavin-containing dehydrogenases (1976), The Enzymes, 3rd Ed. (Boyer, P. D. , ed. ), 13, 89-173.
[Schallreuter 1988] Schallreuter, K.U.; Wood, J.M. The activity and purification of membrane-associated thioredoxin reductase from human metastatic melanotic melanoma (1988), Biochim. Biophys. Acta, 967, 103-109.
[Florencio 1988] Florencio, F.J.; Yee, B.C.; Johnson, T.C.; Buchanan, B. An NADP/thioredoxin system in leaves: purification and characterization of NADP-thioredoxin reductase and thioredoxin h from spinach (1988), Arch. Biochem. Biophys., 266, 496-507.
[Russel 1985] Russel, M.; Model, P. Direct cloning of the trxB gene that encodes thioredoxin reductase (1985), J. Bacteriol., 163, 238-242.
[Johnson 1987] Johnson, T.C.; Cao, R.Q.; Kung, J.E.; Buchanan, B.B. Thioredoxin and NADP-thioredoxin reductase from cultured carrot cells (1987), Planta, 171, 321-331.
[Clement-Metral 1986] Clement-Metral, J.D.; Höög, J.O.; Holmgren, A. Characterization of the thioredoxin system in the facultative phototroph Rhodobacter sphaeroides Y [published erratum appears in Eur J Biochem 1987 May 4;164(3):713] (1986), Eur. J. Biochem., 161, 119-126.
[O'Donnell 1985] O'Donnell, M.E.; Williams, C.H. Reaction of both active site thiols of reduced thioredoxin reductase with N-ethylmaleimide (1985), Biochemistry, 24, 7617-7621.
[Johnson 1984] Johnson, T.C.; Crawford, N.A.; Buchanan, B.B. Thioredoxin system of the photosynthetic anaerobe Chromatium vinosum (1984), J. Bacteriol., 158, 1061-1069.
[Luthman 1982] Luthman, M.; Holmgren, A. Rat liver thioredoxin and thioredoxin reductase: purification and characterization (1982), Biochemistry, 21, 6628-6633.
[Lik-Shing Tsang 1981] Lik-Shing Tsang, M.; Weatherbee, J.A. Thioredoxin, glutaredoxin, and thioredoxin reductase from cultured HeLa cells (1981), Proc. Natl. Acad. Sci. USA, 78, 7478-7482.
[Holmgren 1980] Holmgren, A.; Lyckeborg, C. Enzymatic reduction of alloxan by thioredoxin and NADPH-thioredoxin reductase (1980), Proc. Natl. Acad. Sci. USA, 77, 5149-5152.
[Suske 1979] Suske, G.; Wagner, W.; Follmann, H. NADPH-dependent thioredoxin reductase and a new thioredoxinn from wheat (1979), Z. Naturforsch. C, 34, 214-221.
[Munavalli 1975] Munavalli, S.; Parker, D.V.; Hamilton, F.D. Identification of NADPH-thioredoxin reductase system in Euglena gracillis (1975), Proc. Natl. Acad. Sci. USA, 72, 4233-4237.
[Speranza 1973] Speranza, M.L.; Ronchi, S.; Minchiotti, L. Purification and characterization of yeast thioredoxin reductase (1973), Biochim. Biophys. Acta, 327, 274-281.
[Moore 1964] Moore, E.C.; Reichard, P.; Thelander, L. Enzymatic synthesis of desoxyribonucleotides. V. Purification and properties of thioredoxin reductase from Escherichia coli B (1964), J. Biol. Chem., 239, 3445-3452.
[Jacquot 1994] Jacquot, J.P.; Rivera-Madrid, R.; Marinho, P.; Kollarova, M.; Le Marechal, P.; Miginiac-Maslow, M.; Meyer, Y. Arabidopsis thaliana NADPH thioredoxin reductase. cDNA characterization and expression of the recombinant protein in Escherichia coli (1994), J. Mol. Biol., 235, 1357-1363.
[Lennon 1996] Lennon, B.W.; Williams, C.H., Jr. Enzyme-monitored turnover of Escherichia coli thioredoxin reductase: insights for catalysis (1996), Biochemistry, 35, 4704-4712.
[Oblong 1993] Oblong, J.E.; Gasdaska, P.Y.; Sherrill, K.; Powis, G. Purification of human thioredoxin reductase: properties and characterization by absorption and circular dichroism spectroscopy (1993), Biochemistry, 32, 7271-7277.
[Serrato 2002] Serrato, A.J.; Perez-Ruiz, J.M.; Cejudo, F.J. Cloning of thioredoxin h reductase and characterization of the thioredoxin reductase-thioredoxin h system from wheat (2002), Biochem. J., 367, 491-497.
[Liu 1997] Liu, S.Y.; Stadtman, T. Heparin-binding properties of selenium-containing thioredoxin reductase from HeLa cells and human lung adenocarcinoma cells (1997), Proc. Natl. Acad. Sci. USA, 94, 6138-6141.
[Tamura 1996] Tamura, T.; Stadtman, T.C. A new selenoprotein from human lung adenocarcinoma cells: purification, properties, and thioredoxin reductase activity (1996), Proc. Natl. Acad. Sci. USA, 93, 1006-1011.
[Arner 1995] Arner, E.S.J.; Bjoernstedt, M.; Holmgren, A. 1-Chloro-2,4-dinitrobenzene is an irreversible inhibitor of human thioredoxin reductase. Loss of thioredoxin disulfide reductase activity is accompanied by a large increase in NADPH oxidase activity (1995), J. Biol. Chem., 270, 3479-3482.
[Zhong 2000] Zhong, L.; Holmgren, A. Essential role of selenium in the catalytic activities of mammalian thioredoxin reductase revealed by characterization of recombinant enzymes with selenocysteine mutations (2000), J. Biol. Chem., 275, 18121-18128.
[Gilberger 1997] Gilberger, T.W.; Walter, R.D.; Muller, S. Identification and characterization of the functional amino acids at the active site of the large thioredoxin reductase from Plasmodium falciparum (1997), J. Biol. Chem., 272, 29584-29589.
[Nordberg 1998] Nordberg, J.; Zhong, L.; Holmgren, A.; Arner, E.S.J. Mammalian thioredoxin reductase is irreversibly inhibited by dinitrohalobenzenes by alkylation of both the redox active selenocysteine and its neighboring cysteine residue (1998), J. Biol. Chem., 273, 10835-10842.
[Sun 2001] Sun, Q.A.; Zappacosta, F.; Factor, V.M.; Wirth, P.J.; Hatfield, D.L.; Gladyshev, V.N. Heterogeneity within animal thioredoxin reductases. Evidence for alternative first exon splicing (2001), J. Biol. Chem., 276, 3106-3114.
[Missirlis 2002] Missirlis, F.; Ulschmid, J.K.; Hirosawa-Takamori, M.; Gronke, S.; Schafer, U.; Becker, K.; Phillips, J.P.; Jackle, H. Mitochondrial and cytoplasmic thioredoxin reductase variants encoded by a single Drosophila gene are both essential for viability (2002), J. Biol. Chem., 277, 11521-11526.
[Watabe 1999] Watabe, S.; Makino, Y.; Ogawa, K.; Hiroi, T.; Yamamoto, Y.; Takahashi, S.Y. Mitochondrial thioredoxin reductase in bovine adrenal cortex its purification, properties, nucleotide/amino acid sequences, and identification of selenocysteine (1999), Eur. J. Biochem., 264, 74-84.
[Wang 1998] Wang, P.F.; Marcinkeviciene, J.; Williams, C.H., Jr.; Blanchard, J.S. Thioredoxin Reductase-Thioredoxin Fusion Enzyme from Mycobacterium leprae: Comparison with the Separately Expressed Thioredoxin Reductase (1998), Biochemistry, 37, 16378-16389.
[Gorlatov 1999] Gorlatov, S.N.; Stadtman, T.C. Human selenium-dependent thioredoxin reductase from HeLa cells: properties of forms with differing heparin affinities (1999), Arch. Biochem. Biophys., 369, 133-142.
[Jeon 2002] Jeon, S.J.; Ishikawa, K. Identification and characterization of thioredoxin and thioredoxin reductase from Aeropyrum pernix K1 (2002), Eur. J. Biochem., 269, 5423-5430.
[Xia 2003] Xia, L.; Nordman, T.; Olsson, J.M.; Damdimopoulos, A.; Bjorkhem-Bergman, L.; Nalvarte, I.; Eriksson, L.C.; Arner, E.S.; Spyrou, G.; Bjornstedt, M. The mammalian cytosolic selenoenzyme thioredoxin reductase reduces ubiquinone. A novel mechanism for defense against oxidative stress (2003), J. Biol. Chem., 278, 2141-2146.
[Rendon 2004] Rendon, J.L.; del Arenal, I.P.; Guevara-Flores, A.; Uribe, A.; Plancarte, A.; Mendoza-Hernandez, G. Purification, characterization and kinetic properties of the multifunctional thioredoxin-glutathione reductase from Taenia crassiceps metacestode (cysticerci) (2004), Mol. Biochem. Parasitol., 133, 61-69.
[Lacey 2006] Lacey, B.M.; Hondal, R.J. Characterization of mitochondrial thioredoxin reductase from C. elegans (2006), Biochem. Biophys. Res. Commun., 346, 629-636.
[Andricopulo 2006] Andricopulo, A.D.; Akoachere, M.B.; Krogh, R.; Nickel, C.; McLeish, M.J.; Kenyon, G.L.; Arscott, L.D.; Williams, C.H.; Davioud-Charvet, E.; Becker, K. Specific inhibitors of Plasmodium falciparum thioredoxin reductase as potential antimalarial agents (2006), Bioorg. Med. Chem. Lett., 16, 2283-2292.
[Lu 2006] Lu, J.; Papp, L.V.; Fang, J.; Rodriguez-Nieto, S.; Zhivotovsky, B.; Holmgren, A. Inhibition of Mammalian thioredoxin reductase by some flavonoids: implications for myricetin and quercetin anticancer activity (2006), Cancer Res., 66, 4410-4418.
[Walters 2005] Walters, E.M.; Garcia-Serres, R.; Jameson, G.N.; Glauser, D.A.; Bourquin, F.; Manieri, W.; Schuermann, P.; Johnson, M.K.; Huynh, B.H. Spectroscopic characterization of site-specific [Fe(4)S(4)] cluster chemistry in ferredoxin:thioredoxin reductase: implications for the catalytic mechanism (2005), J. Am. Chem. Soc., 127, 9612-9624.
[Gray 2007] Gray, J.P.; Heck, D.E.; Mishin, V.; Smith, P.J.; Hong, J.Y.; Thiruchelvam, M.; Cory-Slechta, D.A.; Laskin, D.L.; Laskin, J.D. Paraquat increases cyanide-insensitive respiration in murine lung epithelial cells by activating an NAD(P)H: paraquat oxidoreductase: Identification of the enzyme as thioredoxin reductase (2007), J. Biol. Chem., 282, 7939-7949.
[Alkhalfioui 2006] Alkhalfioui, F.; Renard, M.; Montrichard, F. Unique properties of NADP-thioredoxin reductase C in legumes (2006), J. Exp. Bot., 58, 969-978.
[Biterova 2005] Biterova, E.I.; Turanov, A.A.; Gladyshev, V.N.; Barycki, J.J. Crystal structures of oxidized and reduced mitochondrial thioredoxin reductase provide molecular details of the reaction mechanism (2005), Proc. Natl. Acad. Sci. USA, 102, 15018-15023.
[Ruocco 2004] Ruocco, M.R.; Ruggiero, A.; Masullo, L.; Arcari, P.; Masullo, M. A 35 kDa NAD(P)H oxidase previously isolated from the archaeon Sulfolobus solfataricus is instead a thioredoxin reductase. (2004), Biochimie, 86, 883-892.
[Eckenroth 2007b] Eckenroth, B.E.; Lacey, B.M.; Lothrop, A.P.; Harris, K.M.; Hondal, R.J. Investigation of the C-terminal redox center of high-Mr thioredoxin reductase by protein engineering and semisynthesis (2007), Biochemistry, 46, 9472-9483.
[Arias 2007] Arias, D.G.; Gutierrez, C.E.; Iglesias, A.A.; Guerrero, S.A. Thioredoxin-linked metabolism in Entamoeba histolytica (2007), Free Radic. Biol. Med., 42, 1496-1505.
[Angelucci 2008] Angelucci, F.; Miele, A.E.; Boumis, G.; Dimastrogiovanni, D.; Brunori, M.; Bellelli, A. Glutathione reductase and thioredoxin reductase at the crossroad: the structure of Schistosoma mansoni thioredoxin glutathione reductase (2008), Proteins, 72, 936-945.
[Kirkensgaard 2009] Kirkensgaard, K.G.; Haegglund, P.; Finnie, C.; Svensson, B.; Henriksen, A. Structure of Hordeum vulgare NADPH-dependent thioredoxin reductase 2. Unwinding the reaction mechanism (2009), Acta Crystallogr. Sect. D, 65, 932-941.
[Sueoka 2009] Sueoka, K.; Yamazaki, T.; Hiyama, T.; Nakamoto, H. The NADPH thioredoxin reductase C functions as an electron donor to 2-Cys peroxiredoxin in a thermophilic cyanobacterium Thermosynechococcus elongatus BP-1 (2009), Biochem. Biophys. Res. Commun., 380, 520-524.
[Lacey 2008] Lacey, B.M.; Eckenroth, B.E.; Flemer, S.; Hondal, R.J. Selenium in thioredoxin reductase: a mechanistic perspective (2008), Biochemistry, 47, 12810-12821.
[Zhang 2009] Zhang, Z.; Bao, R.; Zhang, Y.; Yu, J.; Zhou, C.Z.; Chen, Y. Crystal structure of Saccharomyces cerevisiae cytoplasmic thioredoxin reductase Trr1 reveals the structural basis for species-specific recognition of thioredoxin (2009), Biochim. Biophys. Acta, 1794, 124-128.
[Ruggiero 2009] Ruggiero, A.; Masullo, M.; Ruocco, M.R.; Grimaldi, P.; Lanzotti, M.A.; Arcari, P.; Zagari, A.; Vitagliano, L. Structure and stability of a thioredoxin reductase from Sulfolobus solfataricus: a thermostable protein with two functions (2009), Biochim. Biophys. Acta, 1794, 554-562.
[Du 2009] Du, Y.; Wu, Y.; Cao, X.; Cui, W.; Zhang, H.; Tian, W.; Ji, M.; Holmgren, A.; Zhong, L. Inhibition of mammalian thioredoxin reductase by black tea and its constituents: implications for anticancer actions (2009), Biochimie, 91, 434-444.
[Wang 2009] Wang, Y.; Zhang, X.; Liu, Q.; Ai, C.; Mo, H.; Zeng, J. Expression, purification and molecular structure modeling of thioredoxin (Trx) and thioredoxin reductase (TrxR) from Acidithiobacillus ferrooxidans (2009), Curr. Microbiol., 59, 35-41.
[Rengby 2009] Rengby, O.; Cheng, Q.; Vahter, M.; Joernvall, H.; Arner, E.S. Highly active dimeric and low-activity tetrameric forms of selenium-containing rat thioredoxin reductase 1 (2009), Free Radic. Biol. Med., 46, 893-904.
[Eriksson 2009] Eriksson, S.E.; Prast-Nielsen, S.; Flaberg, E.; Szekely, L.; Arner, E.S. High levels of thioredoxin reductase 1 modulate drug-specific cytotoxic efficacy (2009), Free Radic. Biol. Med., 47, 1661-1671.
[Araie 2008] Araie, H.; Suzuki, I.; Shiraiwa, Y. Identification and characterization of a selenoprotein, thioredoxin reductase, in a unicellular marine haptophyte alga, Emiliania huxleyi (2008), J. Biol. Chem., 283, 35329-35336.
[Perez-Ruiz 2009b] Perez-Ruiz, J.M.; Gonzalez, M.; Spinola, M.C.; Sandalio, L.M.; Cejudo, F.J. The quaternary structure of NADPH thioredoxin reductase C is redox-sensitive (2009), Mol. Plant, 2, 457-467.
[Holmgren 2010] Holmgren, A.; Lu, J. Thioredoxin and thioredoxin reductase: current research with special reference to human disease (2010), Biochem. Biophys. Res. Commun., 396, 120-124.
[Turanov 2010a] Turanov, A.A.; Kehr, S.; Marino, S.M.; Yoo, M.H.; Carlson, B.A.; Hatfield, D.L.; Gladyshev, V.N. Mammalian thioredoxin reductase 1: roles in redox homoeostasis and characterization of cellular targets (2010), Biochem. J., 430, 285-293.
[Yang 2010a] Yang, H.; Kang, M.; Guo, X.; Xu, B. Cloning, structural features, and expression analysis of the gene encoding thioredoxin reductase 1 from Apis cerana cerana (2010), Comp. Biochem. Physiol. B, 156, 229-236.
[Carvalho 2011] Carvalho, C.M.; Lu, J.; Zhang, X.; Arner, E.S.; Holmgren, A. Effects of selenite and chelating agents on mammalian thioredoxin reductase inhibited by mercury: implications for treatment of mercury poisoning (2011), FASEB J., 25, 370-381.
[Prast-Nielsen 2010] Prast-Nielsen, S.; Cebula, M.; Pader, I.; Arner, E.S. Noble metal targeting of thioredoxin reductase--covalent complexes with thioredoxin and thioredoxin-related protein of 14 kDa triggered by cisplatin (2010), Free Radic. Biol. Med., 49, 1765-1778.
[Angelucci 2010] Angelucci, F.; Dimastrogiovanni, D.; Boumis, G.; Brunori, M.; Miele, A.E.; Saccoccia, F.; Bellelli, A. Mapping the catalytic cycle of Schistosoma mansoni thioredoxin glutathione reductase by X-ray crystallography (2010), J. Biol. Chem., 285, 32557-32567.
[Rigobello 2010] Rigobello, M.P.; Bindoli, A. Mitochondrial thioredoxin reductase purification, inhibitor studies, and role in cell signaling (2010), Methods Enzymol., 474, 109-122.
[Lepistoe 2009] Lepistoe, A.; Kangasjaervi, S.; Luomala, E.M.; Brader, G.; Sipari, N.; Keraenen, M.; Keinaenen, M.; Rintamaeki, E. Chloroplast NADPH-thioredoxin reductase interacts with photoperiodic development in Arabidopsis (2009), Plant Physiol., 149, 1261-1276.
[Kapoor 2011] Kapoor, G.; Banyal, H. Purification and characterization of Plasmodium berghei thioredoxin reductase (2011), Asian-australas. J. Anim. Sci., 5, 145-152.
[Snider 2010] Snider, G.; Grout, L.; Ruggles, E.L.; Hondal, R.J. Methaneseleninic acid is a substrate for truncated mammalian thioredoxin reductase: implications for the catalytic mechanism and redox signaling (2010), Biochemistry, 49, 10329-10338.
[Oliveira 2010] Oliveira, M.A.; Discola, K.F.; Alves, S.V.; Medrano, F.J.; Guimaraes, B.G.; Netto, L.E. Insights into the specificity of thioredoxin reductase-thioredoxin interactions. A structural and functional investigation of the yeast thioredoxin system (2010), Biochemistry, 49, 3317-3326.
[Wulff 2011] Wulff, R.P.; Lundqvist, J.; Rutsdottir, G.; Hansson, A.; Stenbaek, A.; Elmlund, D.; Elmlund, H.; Jensen, P.E.; Hansson, M. The activity of barley NADPH-dependent thioredoxin reductase C is independent of the oligomeric state of the protein: tetrameric structure determined by cryo-electron microscopy (2011), Biochemistry, 50, 3713-3723.
[Arias 2012] Arias, D.G.; Regner, E.L.; Iglesias, A.A.; Guerrero, S.A. Entamoeba histolytica thioredoxin reductase: molecular and functional characterization of its atypical properties (2012), Biochim. Biophys. Acta, 1820, 1859-1866.
[Dai 2011] Dai, C.; Wang, M.H. Isolation and characterization of thioredoxin and NADPH-dependent thioredoxin reductase from tomato (Solanum lycopersicum) (2011), BMB Rep., 44, 692-697.
[Yuan 2010] Yuan, L.; Kim, H. Characterization of human cytosolic thioredoxin reductase by site-specific mutagenesis (2010), Bull. Korean Chem. Soc., 31, 3515-3516.
[Nair 2012] Nair, P.M.; Choi, J. Characterization and transcriptional regulation of thioredoxin reductase 1 on exposure to oxidative stress inducing environmental pollutants in Chironomus riparius (2012), Comp. Biochem. Physiol. B, 161, 134-139.
[Rackham 2011] Rackham, O.; Shearwood, A.M.; Thyer, R.; McNamara, E.; Davies, S.M.; Callus, B.A.; Miranda-Vizuete, A.; Berners-Price, S.J.; Cheng, Q.; Arner, E.S.; Filipovska, A. Substrate and inhibitor specificities differ between human cytosolic and mitochondrial thioredoxin reductases: Implications for development of specific inhibitors (2011), Free Radic. Biol. Med., 50, 689-699.
[Yang 2010b] Yang, X.; Ma, K. Characterization of a thioredoxin-thioredoxin reductase system from the hyperthermophilic bacterium Thermotoga maritima (2010), J. Bacteriol., 192, 1370-1376.
[Seo 2010] Seo, H.J.; Lee, Y.N. Characterization of Deinococcus radiophilus thioredoxin reductase active with both NADH and NADPH (2010), J. Microbiol., 48, 637-643.
[Regner 2014] Regner, E.L.; Thompson, C.S.; Iglesias, A.A.; Guerrero, S.A.; Arias, D.G. Biochemical characterization of thioredoxin reductase from Babesia bovis (2014), Biochimie, 99, 44-53 .
[Lu 2013] Lu, J.; Vlamis-Gardikas, A.; Kandasamy, K.; Zhao, R.; Gustafsson, T.; Engstrand, L.; Hoffner, S.; Engman, L.; Holmgren, A. Inhibition of bacterial thioredoxin reductase An antibiotic mechanism targeting bacteria lacking glutathione (2013), FASEB J., 27, 1394-1403 .
[Sasoni 2016] Sasoni, N.; Iglesias, A.A.; Guerrero, S.A.; Arias, D.G. Functional thioredoxin reductase from pathogenic and free-living Leptospira spp. (2016), Free Radic. Biol. Med., 97, 1-13 .
[Temel 2017] Temel, Y.; Kufrevioglu, Ã.; Ciftci, M. Investigation of the effects of purification and characterization of turkey (Meleagris gallopavo) liver mitochondrial thioredoxin reductase enzyme and some metal ions on enzyme activity (2017), Turk. J. Chem., 41, 48-60 .
[Kashima 2003] Kashima, Y.; Ishikawa, K. A hyperthermostable novel protein-disulfide oxidoreductase is reduced by thioredoxin reductase from hyperthermophilic archaeon Pyrococcus horikoshii (2003), Arch. Biochem. Biophys., 418, 179-185 .
[Cejudo 2021] Cejudo, F.J.; Gonzalez, M.C.; Perez-Ruiz, J.M. Redox regulation of chloroplast metabolism (2021), Plant Physiol., 186, 9-21 .